Organism: Fusobacterium nucleatum subsp. nucleatum (strain ATCC 25586 / DSM 15643 / BCRC 10681 / CIP 101130 / JCM 8532 / KCTC 2640 / LMG 13131 / VPI 4355)

Sub-pathway: sn-glycerol 3-phosphate from glycerol
Step 1 of 1: Glycerol kinase, gene glpK (FN1839), UniProt Q8RHZ9, EC 2.7.1.30
  glycerol + ATP = sn-glycerol 3-phosphate + ADP + H(+) [RHEA:21644]
  Regulation: Inhibited by fructose 1,6-bisphosphate (FBP).
  Evidence for the pathway: by sequence model

Pathway: glycerol degradation via glycerol kinase pathway (polyol metabolism) in Fusobacterium nucleatum subsp. nucleatum (strain ATCC 25586 / DSM 15643 / BCRC 10681 / CIP 101130 / JCM 8532 / KCTC 2640 / LMG 13131 / VPI 4355).
